Azinphosmethyl
Mus musculus, Comparative Toxicogenomics Database, MeSH D001387

Interactions in context:
- Azinphosmethyl binds to and results in increased activity of PPARG protein (PMID 33049310)
